SynGO synapse annotation of RPLP0
Organism: Homo sapiens
Type: Gene Ontology causal activity model
Rationale: Human PSD was isolated from neocortical biopsies of nine adults and subjected to mass-spectrometry analysis. Supplementary Table 12 lists 748 proteins that were detected in all three replicates ("consensus hPSD").. Experimental description: "Biopsies of adults"
Gene products: RPLP0

Annotated activities:
1. activity of RPLP0 [PMID 21170055]
   occurs in: postsynaptic density (part of neocortex) [PMID 21170055]